Sorafenib (part 3 of 4)
Homo sapiens, Comparative Toxicogenomics Database, MeSH D000077157

- [MIR93 results in decreased susceptibility to Sorafenib] which results in decreased apoptotic process, in Hepatocytes, Cell Line, Tumor (PMID 38375688)
- [Paclitaxel co-treated with Sorafenib] results in increased apoptotic process, in Hepatocytes, Cell Line, Tumor (PMID 19664330)
- PINK1 protein affects the reaction [[Sorafenib affects the localization of PRKN protein] which results in increased apoptotic process], in HeLa Cells (PMID 28673964)
- PINK1 protein affects the reaction [[Sorafenib co-treated with PRKN protein] results in increased apoptotic process], in HeLa Cells (PMID 28673964)
- pyrazolanthrone inhibits the reaction [Bortezomib promotes the reaction [Sorafenib results in increased apoptotic process]], in Myeloid Progenitor Cells, Cell Line, Tumor (PMID 16985072)
- pyrazolanthrone inhibits the reaction [[Sorafenib co-treated with Vitamin K 1] results in increased apoptotic process], in Pancreas, Cell Line, Tumor (PMID 20301194)
- pyrazolanthrone inhibits the reaction [Sorafenib promotes the reaction [Bortezomib results in increased apoptotic process]], in Myeloid Progenitor Cells, Cell Line, Tumor (PMID 16985072)
- [Raloxifene Hydrochloride co-treated with Loratadine] promotes the reaction [Sorafenib results in increased apoptotic process], in Hep G2 Cells (PMID 37103074)
- [Raloxifene Hydrochloride co-treated with Loratadine] promotes the reaction [Sorafenib results in increased apoptotic process], in Hepatocytes, Cell Line, Tumor (PMID 37103074)
- [Sorafenib affects the localization of PRKN protein] which results in increased apoptotic process, in HeLa Cells (PMID 28673964)
- [[Sorafenib affects the localization of PRKN protein] which results in increased apoptotic process] which results in decreased expression of CASP3 protein, in HeLa Cells (PMID 28673964)
- [[Sorafenib affects the localization of PRKN protein] which results in increased apoptotic process] which results in decreased expression of MCL1 protein, in HeLa Cells (PMID 28673964)
- [[Sorafenib affects the localization of PRKN protein] which results in increased apoptotic process] which results in increased cleavage of PARP1 protein, in HeLa Cells (PMID 28673964)
- Sorafenib analog results in increased apoptotic process, in Hepatocytes, Cell Line, Tumor (PMID 21531053)
- [Sorafenib co-treated with 2-(2-chloro-4-iodophenylamino)-N-cyclopropylmethoxy-3,4-difluorobenzamide] results in increased apoptotic process, in B-Lymphocytes, Cell Line, Tumor (PMID 20117835)
- [Sorafenib co-treated with Bortezomib] results in increased apoptotic process, in Neuroglia, Tumor Cells, Cultured (PMID 16985072)
- [Sorafenib co-treated with Bortezomib] results in increased apoptotic process, in Neuroglia, Cell Line, Tumor (PMID 16985072)
- [Sorafenib co-treated with PRKN protein] results in increased apoptotic process, in HeLa Cells (PMID 28673964)
- [[Sorafenib co-treated with TNFSF10 protein] results in decreased expression of MCL1 protein] which results in increased apoptotic process, in U937 Cells (PMID 17909059)
- [Sorafenib co-treated with TNFSF10 protein] results in increased apoptotic process, in Endometrium, Cell Line, Tumor (PMID 20071162)
- [Sorafenib co-treated with TNFSF10 protein] results in increased apoptotic process, in Endometrium, Tumor Cells, Cultured (PMID 20071162)
- [Sorafenib co-treated with U 0126] results in increased apoptotic process, in B-Lymphocytes, Cell Line, Tumor (PMID 20117835)
- [Sorafenib co-treated with Vitamin K 1] results in increased apoptotic process, in Pancreas, Cell Line, Tumor (PMID 20301194)
- [Sorafenib co-treated with Vorinostat] results in increased apoptotic process, in Hepatocytes, Cell Line, Tumor (PMID 18787411)
- Sorafenib promotes the reaction [ABT-737 results in increased apoptotic process], in Lymphoid Tissue, Cell Line, Tumor (PMID 19366808)
- Sorafenib promotes the reaction [Bortezomib results in increased apoptotic process], in Lymphoid Tissue, Cell Line, Tumor (PMID 19366808)
- Sorafenib promotes the reaction [Bortezomib results in increased apoptotic process], in Myeloid Progenitor Cells, Cell Line, Tumor (PMID 16985072)
- Sorafenib promotes the reaction [Bortezomib results in increased apoptotic process], in Lung, Cell Line, Tumor (PMID 16985072)
- Sorafenib promotes the reaction [Bortezomib results in increased apoptotic process], in HeLa Cells (PMID 16985072)
- Sorafenib promotes the reaction [Bortezomib results in increased apoptotic process], in Neuroglia, Cell Line, Tumor (PMID 16985072)
- Sorafenib promotes the reaction [Bortezomib results in increased apoptotic process], in Blood, Cell Line, Tumor (PMID 16985072)
- Sorafenib promotes the reaction [Bortezomib results in increased apoptotic process], in Breast, Cell Line, Tumor (PMID 16985072)
- Sorafenib promotes the reaction [Bortezomib results in increased apoptotic process], in Bone Marrow, Myeloid Progenitor Cells, Cell Line, Tumor (PMID 21740082)
- Sorafenib promotes the reaction [FAS protein results in increased apoptotic process], in Endometrium, Cell Line, Tumor (PMID 20071162)
- Sorafenib promotes the reaction [FAS protein results in increased apoptotic process], in Endometrium, Tumor Cells, Cultured (PMID 20071162)
- Sorafenib promotes the reaction [rottlerin results in increased apoptotic process], in Lymphoid Tissue, Cell Line, Tumor (PMID 19366808)
- Sorafenib promotes the reaction [TNFSF10 protein results in increased apoptotic process], in U937 Cells (PMID 17909059)
- Sorafenib promotes the reaction [TNFSF10 protein results in increased apoptotic process], in Jurkat Cells (PMID 17909059)
- Sorafenib promotes the reaction [TNFSF10 protein results in increased apoptotic process], in K562 Cells (PMID 17909059)
- Sorafenib promotes the reaction [TNFSF10 protein results in increased apoptotic process], in Lymphoid Tissue, Cell Line, Tumor (PMID 17909059)
- Sorafenib promotes the reaction [TNFSF10 protein results in increased apoptotic process], in B-Lymphocytes, Cell Line, Tumor (PMID 17909059)
- Sorafenib promotes the reaction [TNFSF10 protein results in increased apoptotic process], in Myeloid Cells, Tumor Cells, Cultured (PMID 17909059)
- [Sorafenib results in decreased expression of BIRC5 protein] which results in increased apoptotic process, in Lung, Cell Line, Tumor (PMID 21601561)
- [Sorafenib results in decreased expression of CFLAR protein] promotes the reaction [TNFSF10 protein results in increased apoptotic process], in U937 Cells (PMID 17909059)
- [Sorafenib results in decreased expression of MCL1 protein] promotes the reaction [Nelfinavir results in increased apoptotic process], in Cell Line, Tumor (PMID 20105315)
- Sorafenib results in increased apoptotic process, in Liver, Cell Line, Tumor (PMID 17178882, 21858812, 35469851)
- Sorafenib results in increased apoptotic process, in Cell Line, Tumor (PMID 17341847)
- Sorafenib results in increased apoptotic process, in K562 Cells (PMID 16109713, 17595328)
- Sorafenib results in increased apoptotic process, in Bone Marrow Cells, Tumor Cells, Cultured (PMID 17595328)
- Sorafenib results in increased apoptotic process, in Myeloid Cells, Cell Line, Tumor (PMID 17205056, 17229632, 18200035)
- Sorafenib results in increased apoptotic process, in HL-60 Cells (PMID 18200035, 20881478)
- Sorafenib results in increased apoptotic process, in U937 Cells (PMID 16109713, 17548474, 18200035)
- Sorafenib results in increased apoptotic process, in Myeloid Cells, Tumor Cells, Cultured (PMID 18200035)
- Sorafenib results in increased apoptotic process, in Nervous System, Cell Line, Tumor (PMID 19001435)
- Sorafenib results in increased apoptotic process, in Nervous System, Tumor Cells, Cultured (PMID 19001435)
- Sorafenib results in increased apoptotic process, in Lymphoid Tissue, Cell Line, Tumor (PMID 19366808)
- Sorafenib results in increased apoptotic process, in Thyroid Gland, Cell Line, Tumor (PMID 19878585)
- Sorafenib results in increased apoptotic process, in Prostate, Cell Line, Tumor (PMID 20473320, 20514392)
- Sorafenib results in increased apoptotic process, in B-Lymphocytes, Cell Line, Tumor (PMID 20117835)
- Sorafenib results in increased apoptotic process, in Endometrium, Cell Line, Tumor (PMID 20071162)
- Sorafenib results in increased apoptotic process, in Endometrium, Tumor Cells, Cultured (PMID 20071162)
- Sorafenib results in increased apoptotic process, in Synovial Membrane, Cell Line, Tumor (PMID 19633425)
- Sorafenib results in increased apoptotic process, in Hepatocytes, Cell Line, Tumor (PMID 21531053, 26172295, 37103074)
- Sorafenib results in increased apoptotic process, in HCT116 Cells (PMID 17909054)
- Sorafenib results in increased apoptotic process, in Bone and Bones, Cell Line, Tumor (PMID 17909054)
- Sorafenib results in increased apoptotic process, in Kidney, Cell Line, Tumor (PMID 16985072, 17909054)
- Sorafenib results in increased apoptotic process, in Jurkat Cells (PMID 16109713, 16985072)
- Sorafenib results in increased apoptotic process, in Lymphoid Tissue, Tumor Cells, Cultured (PMID 16109713)
- Sorafenib results in increased apoptotic process, in Hep G2 Cells (PMID 19770576, 26172295, 37103074)
- Sorafenib results in increased apoptotic process, in Lymphocytes, Tumor Cells, Cultured (PMID 21293487)
- Sorafenib results in increased apoptotic process, in Lung, Cell Line, Tumor (PMID 16985072, 21601561)
- Sorafenib results in increased apoptotic process, in Brain, Neuroglia, Cell Line, Tumor (PMID 16959960)
- Sorafenib results in increased apoptotic process, in Esophagus, Cell Line, Tumor (PMID 18512153)
- Sorafenib results in increased apoptotic process, in Mammary Glands, Human, Cell Line, Tumor (PMID 20054642)
- Sorafenib results in increased apoptotic process, in Myeloid Progenitor Cells, Cell Line, Tumor (PMID 16985072)
- Sorafenib results in increased apoptotic process, in Neuroglia, Cell Line, Tumor (PMID 16985072)
- Sorafenib results in increased apoptotic process, in Breast, Cell Line, Tumor (PMID 16985072)
- Sorafenib results in increased apoptotic process, in Blood (PMID 21750559)
- [Sorafenib results in increased degradation of MCL1 protein] which results in increased apoptotic process, in Endometrium, Cell Line, Tumor (PMID 20071162)
- [[Sorafenib results in increased expression of DDIT4 protein] which results in decreased activity of MTOR protein] promotes the reaction [TNFSF10 protein results in increased apoptotic process], in Lung, Cell Line, Tumor (PMID 21601561)
- [Sorafenib results in increased expression of TNFRSF10B protein] promotes the reaction [TNFSF10 protein results in increased apoptotic process], in Lung, Cell Line, Tumor (PMID 21601561)
- [Sorafenib results in increased susceptibility to desloratadine] which affects apoptotic process, in Hep G2 Cells (PMID 36617552)
- [Sorafenib results in increased susceptibility to desloratadine] which results in increased apoptotic process, in Hepatocytes, Cell Line, Tumor (PMID 36617552)
- TRIM26 protein affects the reaction [Sorafenib results in increased apoptotic process], in Liver, Cell Line, Tumor (PMID 35469851)
- [TRIM62 protein affects the susceptibility to Sorafenib] which affects apoptotic process, in Liver, Cell Line, Tumor (PMID 35469851)
- XBP1 inhibits the reaction [Sorafenib results in increased apoptotic process], in U937 Cells (PMID 17548474)
- Sorafenib results in decreased ATP biosynthetic process, in Hep G2 Cells (PMID 25489883)
- Sorafenib results in decreased ATP biosynthetic process, in Hepatocytes, Cells, Cultured (PMID 29655783)
- [CYP3A5 protein polymorphism affects the metabolism of Sorafenib] which affects ATP metabolic process, in Hep G2 Cells (PMID 35099304)
- [[CYP3A5 protein polymorphism affects the metabolism of Sorafenib] which affects ATP metabolic process] which affects the chemical synthesis of Adenosine Triphosphate, in Hep G2 Cells (PMID 35099304)
- Sorafenib results in increased autophagosome assembly, in Liver, Cell Line, Tumor (PMID 21858812)
- Sorafenib results in increased autophagosome-lysosome fusion, in Hep G2 Cells (PMID 29341879)
- ATG5 protein promotes the reaction [[Sorafenib co-treated with Vorinostat] results in increased autophagy], in Hepatocytes, Cell Line, Tumor (PMID 18787411)
- EIF2AK3 protein promotes the reaction [[Sorafenib co-treated with Vorinostat] results in increased autophagy], in Hepatocytes, Cell Line, Tumor (PMID 18787411)
- FADD protein promotes the reaction [[Sorafenib co-treated with Vorinostat] results in increased autophagy], in Hepatocytes, Cell Line, Tumor (PMID 18787411)
- FAS protein promotes the reaction [[Sorafenib co-treated with Vorinostat] results in increased autophagy], in Hepatocytes, Cell Line, Tumor (PMID 18787411)
- FLT3 protein promotes the reaction [Sorafenib results in increased autophagy], in Hepatocytes, Cell Line, Tumor (PMID 18787411)
- PDGFRB protein promotes the reaction [Sorafenib results in increased autophagy], in Hepatocytes, Cell Line, Tumor (PMID 18787411)
- [Sorafenib co-treated with Vorinostat] results in increased autophagy, in Hepatocytes, Cell Line, Tumor (PMID 18787411)
- Sorafenib results in increased autophagy, in Prostate, Cell Line, Tumor (PMID 20514392)
- Sorafenib results in increased autophagy, in Hepatocytes, Cell Line, Tumor (PMID 18787411)
- Sorafenib results in increased calcium-mediated signaling, in U937 Cells (PMID 17548474)
- HOXD10 affects the reaction [[Sorafenib co-treated with Ropivacaine] affects cell chemotaxis], in Hep G2 Cells (PMID 38197552)
- HOXD10 affects the reaction [[Sorafenib co-treated with Ropivacaine] affects cell chemotaxis], in Hepatocytes, Cell Line, Tumor (PMID 38197552)
- MIR224 affects the reaction [[Sorafenib co-treated with Ropivacaine] affects cell chemotaxis], in Hep G2 Cells (PMID 38197552)
- MIR224 affects the reaction [[Sorafenib co-treated with Ropivacaine] affects cell chemotaxis], in Hepatocytes, Cell Line, Tumor (PMID 38197552)
- [Sorafenib co-treated with Ropivacaine] affects cell chemotaxis, in Hep G2 Cells (PMID 38197552)
- [Sorafenib co-treated with Ropivacaine] affects cell chemotaxis, in Hepatocytes, Cell Line, Tumor (PMID 38197552)
- [Cisplatin co-treated with Sorafenib] results in decreased cell cycle, in Hep G2 Cells (PMID 18819900)
- [Sorafenib co-treated with Letrozole] results in decreased cell cycle, in Mammary Glands, Human, Cell Line, Tumor (PMID 20054642)
- [Sorafenib co-treated with rottlerin] results in decreased cell cycle, in Brain, Neuroglia, Cell Line, Tumor (PMID 16959960)
- Sorafenib results in decreased cell cycle, in Nervous System, Cell Line, Tumor (PMID 19001435)
- Sorafenib results in decreased cell cycle, in Synovial Membrane, Cell Line, Tumor (PMID 19633425)
- Sorafenib results in decreased cell cycle, in Myeloid Cells, Cell Line, Tumor (PMID 17205056, 17229632)
- Sorafenib results in decreased cell cycle, in Prostate, Cell Line, Tumor (PMID 17909054)
- Sorafenib results in decreased cell cycle, in HeLa Cells (PMID 17909054)
- Sorafenib results in decreased cell cycle, in Lung, Cell Line, Tumor (PMID 17909054)
- Sorafenib results in decreased cell cycle, in Hep G2 Cells (PMID 18819900)
- Sorafenib results in decreased cell cycle, in Hepatocytes, Cell Line, Tumor (PMID 19664330)
- Sorafenib results in decreased cell cycle, in Brain, Neuroglia, Cell Line, Tumor (PMID 16959960)
- Sorafenib results in decreased cell cycle, in Mammary Glands, Human, Cell Line, Tumor (PMID 20054642)
- [6-bromoindirubin-3'-oxime results in decreased activity of GSK3B protein] inhibits the reaction [Sorafenib results in increased cell death], in Cell Line, Tumor (PMID 17991738)
- ATG5 protein inhibits the reaction [[Sorafenib co-treated with Vorinostat] results in increased cell death], in Hepatocytes, Cell Line, Tumor (PMID 18787411)
- [caryophyllene oxide results in increased susceptibility to Sorafenib] which results in increased cell death, in Liver, Cell Line, Tumor (PMID 30659321)
- [caryophyllene oxide results in increased susceptibility to Sorafenib] which results in increased cell death, in Lung, Cell Line, Tumor (PMID 30659321)
- CFLAR protein modified form inhibits the reaction [[Sorafenib co-treated with Vorinostat] results in increased cell death], in Cell Line, Tumor (PMID 18787411)
- EIF2AK3 protein promotes the reaction [[Sorafenib co-treated with Vorinostat] results in increased cell death], in Hepatocytes, Cell Line, Tumor (PMID 18787411)
- PI103 inhibits the reaction [Sorafenib results in increased cell death], in Cell Line, Tumor (PMID 19810100)
- PMAIP1 protein inhibits the reaction [Sorafenib results in increased cell death], in Cell Line, Tumor (PMID 17991738)
- [Sorafenib co-treated with Letrozole] results in increased cell death, in Mammary Glands, Human, Cell Line, Tumor (PMID 20054642)
- [Sorafenib co-treated with rottlerin] results in increased cell death, in Brain, Neuroglia, Cell Line, Tumor (PMID 16959960)
- [Sorafenib co-treated with Vorinostat] results in increased cell death, in Cell Line, Tumor (PMID 18787411)
- Sorafenib results in increased cell death, in Cell Line, Tumor (PMID 17991738, 19810100)
- Sorafenib results in increased cell death, in Blood, Cell Line, Tumor (PMID 27099147)
- Sorafenib results in increased cell death, in Liver, Cell Line, Tumor (PMID 30659321)
- Sorafenib results in increased cell death, in Pluripotent Stem Cells, Myocytes, Cardiac (PMID 31533062)
- [caryophyllene oxide results in increased susceptibility to Sorafenib] which results in decreased cell growth, in Liver, Cell Line, Tumor (PMID 30659321)
- Chloroquine promotes the reaction [Sorafenib results in decreased cell growth], in Liver, Cell Line, Tumor (PMID 21858812)
- [Diclofenac results in increased susceptibility to Sorafenib] which affects cell growth, in Liver, Cell Line, Tumor (PMID 30659321)
- MIR224 affects the reaction [[Sorafenib co-treated with Ropivacaine] affects cell growth], in Hepatocytes, Cell Line, Tumor (PMID 38197552)
- [Sorafenib co-treated with Ropivacaine] affects cell growth, in Hepatocytes, Cell Line, Tumor (PMID 38197552)
- Sorafenib results in decreased cell growth, in Liver, Cell Line, Tumor (PMID 21858812, 30659321)
- [Verapamil results in increased susceptibility to Sorafenib] which affects cell growth, in Liver, Cell Line, Tumor (PMID 30659321)
- destruxin B promotes the reaction [Sorafenib results in decreased cell migration], in Hepatocytes, Cell Line, Tumor (PMID 24434019)
- Sorafenib promotes the reaction [destruxin B results in decreased cell migration], in Hepatocytes, Cell Line, Tumor (PMID 24434019)
- Sorafenib results in decreased cell migration, in Hepatocytes, Cell Line, Tumor (PMID 24434019)
- [2-(4-morpholinyl)-8-phenyl-4H-1-benzopyran-4-one results in increased susceptibility to Sorafenib] which results in decreased cell population proliferation, in Uvea, Cell Line, Tumor (PMID 19661225)
- ABL1 protein mutant form promotes the reaction [Sorafenib results in decreased cell population proliferation], in Lymphoid Tissue, Cell Line, Tumor (PMID 19366808)
- BCR protein mutant form promotes the reaction [Sorafenib results in decreased cell population proliferation], in Lymphoid Tissue, Cell Line, Tumor (PMID 19366808)
- [desloratadine results in increased susceptibility to Sorafenib] which results in decreased cell population proliferation, in Hep G2 Cells (PMID 36617552)
- [desloratadine results in increased susceptibility to Sorafenib] which results in decreased cell population proliferation, in Hepatocytes, Cell Line, Tumor (PMID 36617552)
- [PI103 co-treated with Sorafenib] results in decreased cell population proliferation, in Hepatocytes, Cell Line, Tumor (PMID 21187475)
- [Raloxifene Hydrochloride co-treated with Loratadine co-treated with Sorafenib] results in decreased cell population proliferation, in Hep G2 Cells (PMID 37103074)
- Resveratrol promotes the reaction [Sorafenib results in decreased cell population proliferation], in Kidney, Cell Line, Tumor (PMID 26911335)
- [Sirolimus co-treated with Sorafenib] results in decreased cell population proliferation, in Cell Line, Tumor (PMID 16255777)
- SNHG1 protein affects the reaction [Sorafenib results in decreased cell population proliferation], in Hep G2 Cells (PMID 37927237)
- [Sorafenib co-treated with ABT-737] results in decreased cell population proliferation, in Myeloid Cells, Cell Line, Tumor (PMID 18200035)
- [Sorafenib co-treated with Cisplatin] results in decreased cell population proliferation, in Hep G2 Cells (PMID 18819900)
- [Sorafenib co-treated with Cytarabine] results in decreased cell population proliferation, in Myeloid Cells, Cell Line, Tumor (PMID 18200035)
- [Sorafenib co-treated with [IFNA2 protein co-treated with IFNA8 protein]] results in decreased cell population proliferation, in Kidney, Cell Line, Tumor (PMID 19129670)
- [Sorafenib co-treated with Letrozole] results in decreased cell population proliferation, in Mammary Glands, Human, Cell Line, Tumor (PMID 20054642)
- [Sorafenib co-treated with ovatodiolide] results in decreased cell population proliferation, in Hep G2 Cells (PMID 39053793)
- [Sorafenib co-treated with ovatodiolide] results in decreased cell population proliferation, in Hepatocytes, Cell Line, Tumor (PMID 39053793)
- [Sorafenib co-treated with PI103] inhibits the reaction [EGF protein results in increased cell population proliferation], in Hepatocytes, Cell Line, Tumor (PMID 21187475)
- [Sorafenib co-treated with rottlerin] results in decreased cell population proliferation, in Brain, Neuroglia, Cell Line, Tumor (PMID 16959960)
- [Sorafenib co-treated with Vitamin K 1] results in decreased cell population proliferation, in Pancreas, Cell Line, Tumor (PMID 20301194)
- [Sorafenib co-treated with Vitamin K 2] results in decreased cell population proliferation, in Pancreas, Cell Line, Tumor (PMID 20301194)
- [Sorafenib co-treated with vitamin k5] results in decreased cell population proliferation, in Pancreas, Cell Line, Tumor (PMID 20301194)
- Sorafenib inhibits the reaction [Acids results in increased cell population proliferation], in Esophagus, Cell Line, Tumor (PMID 18512153, 18840136)
- Sorafenib inhibits the reaction [EGF protein results in increased cell population proliferation], in Hepatocytes, Cell Line, Tumor (PMID 21187475)
- Sorafenib inhibits the reaction [Taurocholic Acid results in increased cell population proliferation], in Esophagus, Cell Line, Tumor (PMID 18512153, 18840136)
- Sorafenib inhibits the reaction [Testosterone results in increased cell population proliferation], in Mammary Glands, Human, Cell Line, Tumor (PMID 20054642)
- Sorafenib promotes the reaction [destruxin B results in decreased cell population proliferation], in Hepatocytes, Cell Line, Tumor (PMID 24434019)
- Sorafenib promotes the reaction [Niclosamide results in decreased cell population proliferation], in Kidney, Cell Line, Tumor (PMID 29843133)
- Sorafenib results in decreased cell population proliferation, in Liver, Cell Line, Tumor (PMID 17178882)
- Sorafenib results in decreased cell population proliferation, in Cell Line, Tumor (PMID 16255777, 17341847, 17664273)
- Sorafenib results in decreased cell population proliferation, in Nervous System, Cell Line, Tumor (PMID 19001435)
- Sorafenib results in decreased cell population proliferation, in Nervous System, Tumor Cells, Cultured (PMID 19001435)
- Sorafenib results in decreased cell population proliferation, in Lymphoid Tissue, Cell Line, Tumor (PMID 19366808)
- Sorafenib results in decreased cell population proliferation, in Thyroid Gland, Cell Line, Tumor (PMID 19878585)
- Sorafenib results in decreased cell population proliferation, in Synovial Membrane, Cell Line, Tumor (PMID 19633425)
- Sorafenib results in decreased cell population proliferation, in HL-60 Cells (PMID 20881478)
- Sorafenib results in decreased cell population proliferation, in HCT116 Cells (PMID 17909054)
- Sorafenib results in decreased cell population proliferation, in HEK293 Cells (PMID 17909054)
- Sorafenib results in decreased cell population proliferation, in Bone and Bones, Cell Line, Tumor (PMID 17909054)
- Sorafenib results in decreased cell population proliferation, in Mammary Glands, Human, Cell Line, Tumor (PMID 17909054)
- Sorafenib results in decreased cell population proliferation, in Ovary, Cell Line, Tumor (PMID 17909054)
- Sorafenib results in decreased cell population proliferation, in Lung, Cell Line, Tumor (PMID 17909054)
- Sorafenib results in decreased cell population proliferation, in Kidney, Cell Line, Tumor (PMID 17909054, 19129670, 26911335)
- Sorafenib results in decreased cell population proliferation, in Brain, Cell Line, Tumor (PMID 17909054)
- Sorafenib results in decreased cell population proliferation, in Umbilical Veins, Endothelial Cells, Cells, Cultured (PMID 17909054)
- Sorafenib results in decreased cell population proliferation, in Hepatocytes, Cell Line, Tumor (PMID 19664330, 21187475, 21504204)
- Sorafenib results in decreased cell population proliferation, in Brain, Neuroglia, Cell Line, Tumor (PMID 16959960)
- Sorafenib results in decreased cell population proliferation, in Esophagus, Cell Line, Tumor (PMID 18512153)
